Pyridoxal 5'-phosphate biosynthesis in Streptococcus pneumoniae (strain JJA)

Class: Cofactor biosynthesis

Member: Pyridoxal 5'-phosphate synthase subunit PdxS, gene pdxS (SPJ_1367), UniProt C1CF50, EC 4.3.3.6
  aldehydo-D-ribose 5-phosphate + D-glyceraldehyde 3-phosphate + L-glutamine = pyridoxal 5'-phosphate + L-glutamate + phosphate + 3 H2O + H(+) [RHEA:31507]
  Function: Catalyzes the formation of pyridoxal 5'-phosphate from ribose 5-phosphate (RBP), glyceraldehyde 3-phosphate (G3P) and ammonia. The ammonia is provided by the PdxT subunit. Can also use ribulose 5-phosphate and dihydroxyacetone phosphate as substrates, resulting from enzyme-catalyzed isomerization of RBP and G3P, respectively.
  Evidence for the pathway: by sequence model
Member: Pyridoxal 5'-phosphate synthase subunit PdxT, gene pdxT (SPJ_1366), UniProt C1CF49, EC 4.3.3.6, 3.5.1.2
  aldehydo-D-ribose 5-phosphate + D-glyceraldehyde 3-phosphate + L-glutamine = pyridoxal 5'-phosphate + L-glutamate + phosphate + 3 H2O + H(+) [RHEA:31507]
  L-glutamine + H2O = L-glutamate + NH4(+) [RHEA:15889]
  Evidence for the pathway: by sequence model
